# ELK1-SAP1a-SRF complex
Organism: Mammalia
Source: CORUM 5.0

Subunits:
- ELK1
- ELK4
- SRF